Published model iJS747: One carbon pool by folate
Organism: Geobacter sulfurreducens PCA
1 reaction and 1 gene.
The model file names no subsystems; reactions are grouped by the subsystem or pathway that their identifiers have in BiGG, VMH, KEGG or MetaCyc, so a group may be only a fragment of its pathway.

reaction | equation | compartment | EC | gene rule | PMID
part of glycine cleavage complex | alpro + thf → dhlpro + mlthf + nh4 | cytoplasm | 2.1.2.10 | GSU0375 | -